Possible Homo sapiens genes, matched automatically to the figure's text: AIMP2, TP53, TP63, TP73, CRK, MAPK14, MAPK1, GRAP2, AHSA1, POLDIP2, MAPK11, MAPK12, MAPK13, BAX, CASP1, CASP2, CASP4, CASP5, CASP6, CASP8, CASP9, CASP10, CASP12, CASP14, CASP3, CASP7, ATP8A2, PPARGC1A, STS, PYCARD, NLRP3, IL19

Caption: Signaling pathways of Fuzi cardiotoxicity. Aconitine can not only lead to Ion overload, but also increase ROS content, leading to oxidative stress. It also activates mitochondria mediated apoptosis pathway by regulating PGC-1α content. It induces cardiomyocyte inflammation leading to apoptosis by activating NLRP3/ASC/caspase-3 signaling pathway.
Paper: Processed lateral root of Aconitum carmichaelii Debx.: A review of cardiotonic effects and cardiotoxicity on molecular mechanisms. Jing Zhang, et al. Front Pharmacol. 2022;13:1026219. PMC9618827, F4
Pathway figure: Processed lateral root of Aconitum carmichaelii Debx.: A review of cardiotonic effects and cardiotoxicity on molecular mechanisms
